Kinetic measurements of one enzymatic reaction
Bos taurus: prostaglandin-F synthase (EC 1.1.1.188), AKR1C3 (P52897). Source: Purification and characterization of prostaglandin F synthase from bovine liver (PMID 1605628).
  forward direction; tissue liver; rate law Michaelis-Menten; pH 6.5, 37 °C; Vmax 7.667e-07 mol s^-1 g^-1, concentration(Prostaglandin D1) 0 to 0.00015 M, concentration(NADPH) 0.0005 M, Km(Prostaglandin D1) 7e-06 M

Reaction: H+ + NADPH + Prostaglandin D1 <-> NADP+ + Prostaglandin F1alpha (SABIO-RK)